iRM23NL: Genome-scale metabolic model of Rothia mucilaginosa DSM20746 (BioModels MODEL2310240001): Arginine and proline metabolism
Organism: Rothia mucilaginosa ATCC 25296
6 reactions and 2 genes.

reaction | equation | compartment | EC | gene rule | PMID
Trans-4-Hydroxy-L-proline:NAD+ 5-oxidoreductase Arginine and proline metabolism EC:1.5.1.2 | Trans 4 Hydroxy L proline + NAD+ <-> L 1 Pyrroline 3 hydroxy 5 carboxylate + 2 H+ + NADH | cytosol | 1.5.1.12, 1.5.1.2 | ROTMU0001_RS01385 | -
L-1-pyrroline-3-hydroxy-5-carboxylate dehydrogenase | L 1 Pyrroline 3 hydroxy 5 carboxylate + 2 H2O + NAD+ -> L erythro 4 Hydroxyglutamate + H+ + NADH | cytosol | 1.2.1.88, 1.5.1.12, 1.5.1.- | ROTMU0001_RS01385 | -
4HGLSD | L 4 Hydroxyglutamate semialdehyde + H2O + NAD+ <-> L erythro 4 Hydroxyglutamate + 2 H+ + NADH | cytosol | 1.2.1.88, 1.2.1.- | ROTMU0001_RS01385 | -
PHCHGS | L 1 Pyrroline 3 hydroxy 5 carboxylate + H2O + H+ <-> L 4 Hydroxyglutamate semialdehyde | cytosol | - | - | -
PUTA3 | L-Glutamate 5-semialdehyde + H2O + NAD+ -> L-Glutamate + 2 H+ + NADH | cytosol | 1.2.1.88, 1.5.1.12 | ROTMU0001_RS01385 | -
Ornithine cyclodeaminase | Ornithine -> Ammonium + L-Proline | cytosol | 4.3.1.12 | ROTMU0001_RS02405 | -

Genes: ROTMU0001_RS01385, ROTMU0001_RS02405